Coenzyme A biosynthesis in Acinetobacter baumannii (strain ACICU)

Class: Cofactor biosynthesis

Sub-pathway: CoA from (R)-pantothenate
Step 1 of 5: Type III pantothenate kinase, gene coaX (ACICU_00752), UniProt B2HUI9, EC 2.7.1.33
  (R)-pantothenate + ATP = (R)-4'-phosphopantothenate + ADP + H(+) [RHEA:16373]
  Cofactors: NH4(+), K(+)
  Location: Cytoplasm
  Function: Catalyzes the phosphorylation of pantothenate (Pan), the first step in CoA biosynthesis.
  Evidence for the pathway: by sequence model
Step 4 of 5: Phosphopantetheine adenylyltransferase, gene coaD (ACICU_00798), UniProt B2HUN5, EC 2.7.7.3
  (R)-4'-phosphopantetheine + ATP + H(+) = 3'-dephospho-CoA + diphosphate [RHEA:19801]
  Cofactors: Mg(2+)
  Location: Cytoplasm
  Function: Reversibly transfers an adenylyl group from ATP to 4'-phosphopantetheine, yielding dephospho-CoA (dPCoA) and pyrophosphate.
  Evidence for the pathway: by sequence model
